Operon: yfmI to yfmJ operon
Species: Bacillus subtilis 168
Database: SubtiWiki

Genes in order:
1. yfmI (BSU_07460): unknown
2. yfmJ (BSU_07450): unknown

Repressed by: abrB
Activated by: spo0A
